Pathway figure: Direct pathway of m6A to regulate transcriptome a Two possible mechanisms of eIF3 regulating mRNA translation initiation
Paper: Reshaping the role of m6A modification in cancer transcriptome: a review. Guanqun Yang, et al. Cancer Cell Int. 2020;20:353. PMC7391667, F3
Automatic matches of the figure's words to Homo sapiens gene names (unchecked): YTHDF2, MGA, YTHDC1, ELF3, METTL14, YTHDF3, YTHDC2, YTHDF1
Automatic matches of the figure's words to Mus musculus gene names (unchecked): Ythdf2, Mga, Ythdc1, Elf3, Mettl14, Ythdf3, Ythdc2, mea, Ythdf1

Caption: Direct pathway of m6A to regulate transcriptome a Two possible mechanisms of eIF3 regulating mRNA translation initiation. ①: m6A directly promotes the recruitment of eIF3 and then induce translation initiation. ②: m6A delivers eIF3 to the 5′UTR through METTL3–eIF3h mediated mRNA circularization and induce translation initiation. b Approach of YTH-domain proteins(except YTHDC1) regulating mRNA stability and metabolism. ③: YTHDC1 reads MAT2A m6A, which induces SAM-mediated MAT2A mRNA degradation. ④ → ⑤/⑥: YTHDC2 binds m6A and unpacks the target m6A-mRNA to enhance the translation efficiency and degradation. ⑦: YTHDF1 binds to the m6A site surrounding the stop codon, then cooperates with the translation initiation machinery to enhance the translation efficiency of target RNAs. ⑧: YTHDF2 accelerates the degradation of m6A-modified RNA by directly recruiting CCR4-NOT deadenylase complexes. ⑨⑩: YTHDF3 can accelerate the degradation of mRNA by directly interacting with YTHDF2 while Prcc2a can decelerate this degradation. ⑪: YTHDF3 can synergize with YTHDF1 to promote the translation of m6A-RNA
